NFYA (nuclear transcription factor Y subunit alpha)
Homo sapiens, OmniPath curated transcription factor targets

Targets, with the resources that list them (377):
- ABCB1: CollecTRI, DoRothEA, DoRothEA-A, ExTRI, PAZAR, TRRUST; PMID 16223781, 18234965, 22154511, 7961962, 9187262
- ABCB8: ENCODE-proximal
- ACAP2: ENCODE-proximal
- ACOT8: ENCODE-proximal
- ACTB: CollecTRI, DoRothEA, DoRothEA-A, JASPAR, NTNU.Curated, ORegAnno, PAZAR, ReMap; PMID 1762920
- ADM: ENCODE-distal
- AGFG2: ENCODE-proximal
- AGPAT1: ENCODE-proximal
- AIMP2: ENCODE-proximal
- AIRIM: ENCODE-proximal
- AK2: ARACNe-GTEx, DoRothEA, ENCODE-proximal, ReMap
- AKAP8L: ENCODE-proximal
- ALKBH7: ENCODE-proximal
- AMPD3: ENCODE-distal
- ANAPC5: DoRothEA, ENCODE-proximal, HOCOMOCO, ReMap
- ANKHD1: ENCODE-proximal
- ANKRD11: DoRothEA, ENCODE-proximal, ReMap
- ANKRD39: ENCODE-proximal
- ANP32E: ENCODE-proximal
- AP2A1: DoRothEA, ENCODE-proximal, ReMap
- APOC1 (apolipoprotein C1): ENCODE-distal
- APOC2: ENCODE-distal
- APOE: ENCODE-distal
- ARHGAP19: ENCODE-proximal
- ARID4A: ENCODE-proximal
- ARMC6: ENCODE-distal
- ARMH1: ENCODE-proximal
- ARRDC4: ENCODE-proximal
- ARVCF: DoRothEA, ENCODE-proximal, ReMap
- ASGR1: ENCODE-distal
- ASPM: ENCODE-proximal
- ASPSCR1: ENCODE-distal
- ASS1: ENCODE-distal
- ATP5F1B: ENCODE-proximal
- ATP5IF1: ENCODE-proximal
- ATP5MC1: ENCODE-proximal
- BABAM1: ENCODE-proximal
- BCAS3: DoRothEA, ENCODE-proximal, ReMap
- BLOC1S3: ENCODE-proximal
- BPGM (bisphosphoglycerate mutase): ENCODE-proximal
- BRCA1 (BRCA1 DNA repair associated): DoRothEA, ENCODE-distal, ReMap
- BST2: ENCODE-distal
- C5orf22: ENCODE-proximal
- CALR: ENCODE-proximal
- CALU: ENCODE-proximal
- CAMTA1: ENCODE-proximal
- CANX: DoRothEA, ENCODE-proximal, ReMap
- CBS: CollecTRI, DoRothEA, ExTRI, SIGNOR, TRRUST; PMID 12427542
- CBX5: DoRothEA, ENCODE-proximal, JASPAR, ReMap
- CCHCR1: ENCODE-proximal
- CCL14 (C-C motif chemokine ligand 14): ENCODE-distal
- CCND2: CollecTRI, DoRothEA, TRRUST; PMID 9339900
- CCNL2 (cyclin L2): ENCODE-proximal
- CD7: ENCODE-distal
- CDC45: ENCODE-proximal
- CDCA3: DoRothEA, ENCODE-proximal, ReMap
- CDCA8: DoRothEA, ORegAnno; PMID 26170459
- CDKN1B: CollecTRI, DoRothEA, TRRUST; PMID 15064717
- CDKN2A: CollecTRI, DoRothEA, HTRI, HTRIdb; PMID 19340300
- CENPA: ENCODE-proximal
- CENPK: ENCODE-proximal
- CEP152: ENCODE-proximal
- CEP89: ENCODE-proximal
- CHAF1A: ENCODE-proximal
- CHCHD6: DoRothEA, ENCODE-proximal, ReMap
- CKS1B: ENCODE-proximal
- CNEP1R1: ENCODE-proximal
- CNOT1: DoRothEA, ENCODE-proximal, ReMap
- CNOT3 (CCR4-NOT transcription complex subunit 3): ENCODE-proximal
- COL6A1: ENCODE-distal
- COPE: ENCODE-proximal
- COPZ1: DoRothEA, ENCODE-proximal, JASPAR, ReMap
- COQ8A: ENCODE-proximal
- CREB3L2: DoRothEA, ENCODE-proximal, ReMap
- CREB3L3: DoRothEA, ENCODE-proximal, ReMap
- CREB3L4: ENCODE-proximal
- CRLF1 (cytokine receptor like factor 1): ENCODE-distal
- CRYZL1: DoRothEA, ENCODE-proximal, ReMap
- CYP2A6: CollecTRI, DoRothEA, TRRUST; PMID 15247629
- DCAF15: ENCODE-proximal
- DCAF7: ENCODE-proximal
- DCTN4: DoRothEA, ENCODE-proximal, ReMap
- DCUN1D4: ENCODE-proximal
- DDA1: ENCODE-proximal
- DDIT3: CollecTRI, DoRothEA, FANTOM4, TRRUST; PMID 20023394
- DDX39A (DExD-box helicase 39A): ENCODE-proximal
- DDX49: ENCODE-proximal
- DGCR8: ENCODE-proximal
- DNAAF3: ENCODE-proximal
- DNM2: DoRothEA, ENCODE-proximal, ReMap
- DOLPP1: ENCODE-proximal
- DRC10: ENCODE-proximal
- DRC3: ENCODE-proximal
- DROSHA: ENCODE-proximal
- DUSP10: ENCODE-proximal
- EBI3: ENCODE-distal
- EDEM3: ENCODE-proximal
- EIF2AK3: DoRothEA, ENCODE-proximal, HOCOMOCO, ReMap
- EIF4A1: ENCODE-proximal
- ENSA: DoRothEA, ENCODE-proximal, ReMap
- EPM2AIP1: ENCODE-proximal
- ERAP1: ENCODE-proximal
- ERBB3: ENCODE-distal
- ERV3-1: ENCODE-proximal
- ESS2: ENCODE-proximal
- ETFB: DoRothEA, ENCODE-distal, ReMap
- EVI5L: DoRothEA, ENCODE-proximal, ReMap
- EXOC4: DoRothEA, ENCODE-proximal, ReMap
- FAAP24: ENCODE-proximal
- FABP1: ENCODE-distal
- FABP3: ENCODE-distal
- FAM117A: DoRothEA, ENCODE-proximal, JASPAR, ReMap
- FANCF: ENCODE-proximal
- FAS: CollecTRI, DoRothEA, TRRUST; PMID 9261184
- FBXO24: ENCODE-proximal
- FBXO5: ENCODE-proximal
- FDFT1: CollecTRI, ENCODE-proximal, GEREDB; PMID 10209263
- FGL1: ENCODE-distal
- FLAD1: ENCODE-proximal
- FMR1: CollecTRI, DoRothEA, HTRI, HTRIdb; PMID 16886907
- FNBP4: ENCODE-proximal
- FRYL: DoRothEA, ENCODE-proximal, ReMap
- FTCD: ENCODE-distal
- FUT6: ENCODE-distal
- FXR2: CollecTRI, DoRothEA, FANTOM4, TRRUST; PMID 16886907
- G3BP1: ENCODE-proximal
- GADD45A: CollecTRI, DoRothEA, NTNU.Curated, TRRUST; PMID 11420680, 11525640, 14586402
- GATAD2A: DoRothEA, ENCODE-proximal, ReMap
- GATAD2B: ENCODE-proximal
- GET3: ENCODE-proximal
- GFI1B: CollecTRI, DoRothEA, SIGNOR, TRRUST; PMID 19965638
- GGCT: ENCODE-proximal
- GLO1 (glyoxalase I): ENCODE-proximal
- GLRX5: ENCODE-proximal
- GNAZ: ENCODE-proximal
- GOLPH3L: ENCODE-proximal
- GOLT1B: ENCODE-proximal
- GOT1: ENCODE-proximal
- GPR108: ENCODE-proximal
- GRK6: DoRothEA, ENCODE-proximal, ReMap
- GTF3C5: ENCODE-proximal
- H2AC12: ENCODE-proximal
- H2AC17: ENCODE-proximal
- H2AC25: ENCODE-proximal
- H2AC7: ENCODE-proximal
- H2AX: ENCODE-proximal
- H2AZ2: ENCODE-proximal
- H2BC11: DoRothEA, ENCODE-proximal, ReMap
- H2BC12: ENCODE-proximal
- H2BC13: ENCODE-proximal
- H2BC26: ENCODE-proximal
- H2BC6: ENCODE-proximal
- H3-3B: ENCODE-proximal
- H3C3: ENCODE-proximal
- HBB: CollecTRI, DoRothEA, TRRUST; PMID 15833715
- HBP1: ENCODE-proximal
- HDGFL2: ENCODE-proximal
- HEPACAM: ENCODE-distal
- HMGB2: ENCODE-proximal
- HMGCS1: CollecTRI, DoRothEA, ENCODE-proximal, TFactS; PMID 7665553
- HNRNPA1: DoRothEA, ENCODE-proximal, JASPAR, ReMap
- HNRNPC: ENCODE-proximal
- HNRNPL: ENCODE-proximal
- HNRNPUL1: ENCODE-proximal
- HOMEZ: ENCODE-proximal
- HOXB4: CollecTRI, DoRothEA, TRRUST; PMID 12791656
- HOXB7: CollecTRI, DoRothEA, TRRUST; PMID 12697323
- HSPA1B: CollecTRI, ENCODE-proximal, Pavlidis2021; PMID 24041570
- HSPA5: CollecTRI, DoRothEA, ENCODE-proximal, ExTRI, TRRUST; PMID 22530004
- HYCC1 (hyccin PI4KA lipid kinase complex subunit 1): ENCODE-proximal
- IGFBP1: CollecTRI, DoRothEA, HTRI, HTRIdb; PMID 10687862
- ING3: ENCODE-proximal
- IRF8: ENCODE-distal
- ISOC2: DoRothEA, ENCODE-proximal, ReMap
- JUP: ENCODE-proximal
- KAT6B: ENCODE-proximal
- KATNB1: ENCODE-proximal
- KCTD9: ENCODE-proximal
- KDM4B: DoRothEA, ENCODE-proximal, ReMap
- KHSRP: ENCODE-proximal
- KIAA0319L: DoRothEA, ENCODE-proximal, ReMap
- KIF1B (kinesin family member 1B): DoRothEA, ENCODE-proximal, ReMap
- KIF24: ENCODE-proximal
- KLHDC10 (kelch domain containing 10): ENCODE-proximal
- KMT5C: ENCODE-proximal
- KPNB1: DoRothEA, ENCODE-proximal, ReMap
- LAMA4: ENCODE-distal
- LENG1: ENCODE-proximal
- LMAN2: ENCODE-proximal
- LPIN1 (lipin 1): CollecTRI, DoRothEA, TRRUST; PMID 19553673
- LPL: DoRothEA, PAZAR; PMID 12760745
- LRCH4: ENCODE-proximal
- MACO1 (macoilin 1): ENCODE-proximal
- MAF1: DoRothEA, ENCODE-proximal, ReMap
- MAT1A: ENCODE-distal
- MED19 (mediator complex subunit 19): ENCODE-proximal
- MIR22HG: DoRothEA, ENCODE-proximal, ReMap
- MLH1: ENCODE-proximal
- MON1B (MON1 vesicular trafficking associated B): ENCODE-proximal
- MPV17L2 (MPV17 mitochondrial inner membrane protein like 2): ENCODE-proximal
- MRGPRF: ENCODE-distal
- MRPL18: DoRothEA, ENCODE-proximal, ReMap
- MSANTD4: ENCODE-proximal
- MSH5: ENCODE-proximal
- MSMO1: ENCODE-proximal
- MTFR2: DoRothEA, ENCODE-proximal, ReMap
- MTMR12: DoRothEA, ENCODE-proximal, JASPAR, ReMap
- MTMR4: ENCODE-proximal
- MTOR: ENCODE-proximal
- MVD: ENCODE-proximal
- MXD1: ENCODE-proximal
- NAIF1: ENCODE-proximal
- NCDN: ENCODE-proximal
- NDUFAF8: ENCODE-proximal
- NFATC2IP: DoRothEA, ENCODE-proximal, ReMap
- NFE2L1: DoRothEA, ENCODE-proximal, ReMap
- NFKBIB: ENCODE-proximal
- NIPAL3 (NIPA like domain containing 3): ENCODE-proximal
- NOTUM: ENCODE-distal
- NPHP4: ENCODE-proximal
- NR5A1 (nuclear receptor subfamily 5 group A member 1): ENCODE-distal
- NUBP2: ENCODE-proximal
- NUCB2 (nucleobindin 2): DoRothEA, ENCODE-proximal, ReMap
- NUDT2: ENCODE-proximal
- NUMB: ENCODE-proximal
- NUP214: ENCODE-proximal
- OGG1: CollecTRI, DoRothEA, ExTRI, SIGNOR, TRRUST; PMID 14688259, 17989114
- ORMDL2: ENCODE-proximal
- OSBP: ENCODE-proximal
- P2RY8: ENCODE-distal
- P4HB: ENCODE-proximal
- PCLAF: ENCODE-proximal
- PCSK6: ENCODE-distal
- PDE6D: ENCODE-proximal
- PEG10 (paternally expressed 10): ENCODE-distal
- PGD (phosphogluconate dehydrogenase): DoRothEA, ENCODE-proximal, ReMap
- PGP: ENCODE-proximal
- PHTF2: DoRothEA, ENCODE-proximal, ReMap
- PILRB: ENCODE-proximal
- PMF1: ENCODE-proximal
- PMS2: ENCODE-proximal
- PNPO: ENCODE-proximal
- PPM1B: ENCODE-proximal
- PPP1R13L: ENCODE-distal
- PPP6R3: ENCODE-proximal
- PPWD1: ENCODE-proximal
- PRKACA: ENCODE-proximal
- PRMT1: ENCODE-proximal
- PROSER3: ENCODE-proximal
- PRPF40A: DoRothEA, ENCODE-proximal, ReMap
- PRR11 (proline rich 11): ENCODE-proximal
- PRR14: ENCODE-proximal
- PSMA5: ENCODE-proximal
- PSMB3: ENCODE-proximal
- PWWP2A: ENCODE-proximal
- PXMP4: ENCODE-proximal
- QSOX1: ENCODE-distal
- R3HDM1 (R3H domain containing 1): ENCODE-proximal
- RAB11B: DoRothEA, ENCODE-proximal, JASPAR, ReMap
- RAB3A: ENCODE-proximal
- RAB40C: DoRothEA, ENCODE-proximal, ReMap
- RAB4B: DoRothEA, ENCODE-proximal, ReMap
- RAB5B: ENCODE-proximal
- RBM15: ARACNe-GTEx, DoRothEA, ENCODE-proximal, ReMap
- RBM27: ENCODE-proximal
- RBM4: ENCODE-proximal
- RBMX: ENCODE-proximal
- RECQL: ENCODE-proximal
- RFWD3: ENCODE-proximal
- RFX1 (regulatory factor X1): DoRothEA, ENCODE-proximal, ReMap
- RIPOR3: ENCODE-distal
- RNF5: ENCODE-proximal
- RNF6: ENCODE-proximal
- RRM2: ENCODE-proximal
- SACK1D: ENCODE-proximal
- SARNP: ENCODE-proximal
- SCAND3: ENCODE-distal
- SCGB2A1: DoRothEA, PAZAR; PMID 16020486
- SDF2L1: ENCODE-proximal
- SERPIND1: ENCODE-distal
- SFPQ: ENCODE-proximal
- SGPL1: ENCODE-distal
- SHARPIN: DoRothEA, ENCODE-proximal, ReMap
- SHC1: ENCODE-proximal
- SHKBP1: DoRothEA, ENCODE-proximal, ReMap
- SIN3A: DoRothEA, ENCODE-proximal, ReMap
- SIRT2: DoRothEA, ENCODE-proximal, HOCOMOCO, JASPAR, ReMap
- SKA2: ENCODE-proximal
- SLC25A42: DoRothEA, ENCODE-proximal, ReMap
- SLC39A1: DoRothEA, ENCODE-proximal, ReMap
- SLC39A5: ENCODE-distal
- SOX18: CollecTRI, DoRothEA, NTNU.Curated, SIGNOR, TRRUST; PMID 18496767
- SOX3 (SRY-box transcription factor 3): CollecTRI, DoRothEA, NTNU.Curated, TRRUST; PMID 15656994, 19799567
- SP1: DoRothEA, ENCODE-proximal, ReMap
- SP2: ENCODE-proximal
- SP3: CollecTRI, DoRothEA, DoRothEA-A, ExTRI, ORegAnno, PAZAR, TRRUST; PMID 16024108
- SPATC1L: ENCODE-proximal
- SPC25: ENCODE-proximal
- SPRYD3: DoRothEA, ENCODE-proximal, ReMap
- SPSB3: ENCODE-proximal
- SPTLC2: ENCODE-proximal
- STAG3L4: ENCODE-proximal
- STIP1: ENCODE-proximal
- STK11: CollecTRI, DoRothEA, TRRUST; PMID 22412893
- STK40 (serine/threonine kinase 40): ENCODE-proximal
- STT3A: ENCODE-proximal
- SULT2A1 (sulfotransferase family 2A member 1): ENCODE-distal
- SWSAP1: ENCODE-proximal
- TANGO2: DoRothEA, ENCODE-proximal, ReMap
- TBC1D22B: ENCODE-proximal
- TCERG1: ENCODE-proximal
- TCF19: ENCODE-proximal
- TDRKH: ENCODE-proximal
- TEPSIN: ENCODE-proximal
- TESC: ENCODE-distal
- TMED6 (transmembrane p24 trafficking protein 6): ENCODE-distal
- TMEM160: DoRothEA, ENCODE-proximal, ReMap
- TMEM161A: DoRothEA, ENCODE-proximal, ReMap
- TMEM183A: ENCODE-proximal
- TMEM183BP: ENCODE-proximal
- TMEM217: DoRothEA, ENCODE-proximal, ReMap
- TMEM45A: DoRothEA, ENCODE-proximal, ReMap
- TMEM45B: ENCODE-distal
- TMEM53: ENCODE-proximal
- TMEM60: ENCODE-proximal
- TMEM94: DoRothEA, ENCODE-proximal, ReMap
- TMX2: ENCODE-proximal
- TNRC6B: DoRothEA, ENCODE-proximal, ReMap
- TOM1L2: DoRothEA, ENCODE-proximal, ReMap
- TOMM40: ENCODE-proximal
- TOP2A: ENCODE-proximal
- TP53: DoRothEA, PAZAR; PMID 12145335
- TPCN1: ENCODE-proximal
- TRAF2: ENCODE-proximal
- TRAFD1 (TRAF-type zinc finger domain containing 1): ENCODE-proximal
- TRAPPC6A: ENCODE-proximal
- TTBK2: ENCODE-proximal
- TUBB4B: ENCODE-proximal
- TXNDC5: ENCODE-distal
- TXNIP: ENCODE-proximal
- TYK2 (tyrosine kinase 2): DoRothEA, ENCODE-proximal, ReMap
- UNG: ENCODE-proximal
- UVRAG (UV radiation resistance associated): ENCODE-proximal
- VBP1: ENCODE-proximal
- WASF2: ENCODE-proximal
- WDCP: ENCODE-proximal
- WDR81: ENCODE-proximal
- XAB2 (XPA binding protein 2): ENCODE-proximal
- YBX1: ENCODE-proximal
- YIF1A: ENCODE-proximal
- YJU2: ENCODE-proximal
- YPEL1: ENCODE-proximal
- ZBTB20: DoRothEA, ENCODE-proximal, ReMap
- ZBTB3: ENCODE-proximal
- ZBTB5: ENCODE-proximal
- ZNF107: ENCODE-proximal
- ZNF138: ENCODE-proximal
- ZNF143: ENCODE-proximal
- ZNF253: ENCODE-proximal
- ZNF273: ENCODE-proximal
- ZNF280A: ENCODE-proximal
- ZNF519: ENCODE-proximal
- ZNF555: ENCODE-proximal
- ZNF564 (zinc finger protein 564): DoRothEA, ENCODE-proximal, ReMap
- ZNF595 (zinc finger protein 595): ENCODE-proximal
- ZNF687: ENCODE-proximal
- ZNF689: ENCODE-proximal
- ZNF691: ENCODE-proximal
- ZNF718: ENCODE-proximal
- ZNF77: ENCODE-proximal
- ZNF774: ENCODE-proximal
- ZNF775: DoRothEA, ENCODE-proximal, ReMap
- ZNF92 (zinc finger protein 92): ENCODE-proximal
- ZRANB3: ENCODE-proximal
- ZSWIM1: ENCODE-proximal
- ZSWIM3: ENCODE-proximal
- ZSWIM4: DoRothEA, ENCODE-proximal, JASPAR, ReMap
